Left side:
- dodecanoyl-CoA [lauroyl-CoA(4−)]: CHEBI:57375; formula C33H54N7O17P3S, charge -4; SMILES CCCCCCCCCCCC(=O)SCCNC(=O)CCNC(=O)[C@H](O)C(C)(C)COP(=O)([O-])OP(=O)([O-])OC[C@H]1O[C@@H](n2cnc3c(N)ncnc32)[C@H](O)[C@@H]1OP(=O)([O-])[O-]
- malonyl-CoA [malonyl-CoA(5−)]: CHEBI:57384; formula C24H33N7O19P3S, charge -5; SMILES CC(C)(COP(=O)([O-])OP(=O)([O-])OC[C@H]1O[C@@H](n2cnc3c(N)ncnc32)[C@H](O)[C@@H]1OP(=O)([O-])[O-])[C@@H](O)C(=O)NCCC(=O)NCCSC(=O)CC(=O)[O-]
- H(+) [hydron]: CHEBI:15378; formula H, charge 1; SMILES [H+]
Right side:
- 3-oxotetradecanoyl-CoA [3-oxotetradecanoyl-CoA(4−)]: CHEBI:62543; formula C35H56N7O18P3S, charge -4; SMILES CCCCCCCCCCCC(=O)CC(=O)SCCNC(=O)CCNC(=O)[C@H](O)C(C)(C)COP(=O)([O-])OP(=O)([O-])OC[C@H]1O[C@@H](n2cnc3c(N)ncnc32)[C@H](O)[C@@H]1OP(=O)([O-])[O-]
- CO2 [carbon dioxide]: CHEBI:16526; formula CO2, charge 0; SMILES O=C=O
- CoA [coenzyme A(4−)]: CHEBI:57287; formula C21H32N7O16P3S, charge -4; SMILES CC(C)(COP(=O)([O-])OP(=O)([O-])OC[C@H]1O[C@@H](n2cnc3c(N)ncnc32)[C@H](O)[C@@H]1OP(=O)([O-])[O-])[C@@H](O)C(=O)NCCC(=O)NCCS
Reaction SMILES (left to right): CCCCCCCCCCCC(=O)SCCNC(=O)CCNC(=O)[C@H](O)C(C)(C)COP(=O)([O-])OP(=O)([O-])OC[C@H]1O[C@@H](N2C=NC3=C2N=CN=C3N)[C@H](O)[C@@H]1OP(=O)([O-])[O-].CC(C)(COP(=O)([O-])OP(=O)([O-])OC[C@H]1O[C@@H](N2C=NC3=C2N=CN=C3N)[C@H](O)[C@@H]1OP(=O)([O-])[O-])[C@@H](O)C(=O)NCCC(=O)NCCSC(=O)CC(=O)[O-].[H+]>>CCCCCCCCCCCC(=O)CC(=O)SCCNC(=O)CCNC(=O)[C@H](O)C(C)(C)COP(=O)([O-])OP(=O)([O-])OC[C@H]1O[C@@H](N2C=NC3=C2N=CN=C3N)[C@H](O)[C@@H]1OP(=O)([O-])[O-].O=C=O.CC(C)(COP(=O)([O-])OP(=O)([O-])OC[C@H]1O[C@@H](N2C=NC3=C2N=CN=C3N)[C@H](O)[C@@H]1OP(=O)([O-])[O-])[C@@H](O)C(=O)NCCC(=O)NCCS
Status: approved, chemically balanced.

Enzymes curated in Swiss-Prot (5 proteins, 5 organisms):
- Mus musculus (Mouse): Elovl6, Very long chain fatty acid elongase 6 (Q920L5; physiological direction left-to-right; experimental; PMID:11567032)
- Danio rerio (Zebrafish) (Brachydanio rerio): elovl6, Very long chain fatty acid elongase 6 (Q6PC64; physiological direction left-to-right; by similarity)
- Gallus gallus (Chicken): ELOVL6, Very long chain fatty acid elongase 6 (Q5ZJR8; physiological direction left-to-right; by similarity)
- Homo sapiens (Human): ELOVL6, Very long chain fatty acid elongase 6 (Q9H5J4; physiological direction left-to-right; by similarity)
- Rattus norvegicus (Rat): Elovl6, Very long chain fatty acid elongase 6 (Q920L6; physiological direction left-to-right; by similarity)

Literature: PMID:11567032

These participants make up RHEA:60140: dodecanoyl-CoA + malonyl-CoA + H(+) = 3-oxotetradecanoyl-CoA + CO2 + CoA
